Pathway figure: Predicted model of the NEK2–PD-L1 signaling pathway in pancreatic cancer
Paper: NEK2 inhibition triggers anti-pancreatic cancer immunity by targeting PD-L1. Xiaozhen Zhang, et al. Nat Commun. 2021;12:4536. PMC8316469, F8
Candidate Mus musculus genes, from OCR of the figure and alias matching: Nek2, Sig, C2, tm

Caption: A schematic model is proposed to illustrate how PD-L1 protein stability is regulated by NEK2 in pancreatic cancer. NEK2 positively regulates and interacts with PD-L1 largely through PD-L1 phosphorylation at the T194/T210 residue in ER of pancreatic cancer. Therefore, treatment with NEK2 inhibitor unexpectedly suppressed PD-L1 protein expression, largely by inhibition of PD-L1 phosphorylation that promotes its degradation.
